MNXR201374: reaction in the MetaNetX namespace

Reaction: kynurenate (MNXM1113) + L-2-aminoadipate (MNXM1368894) + H2O (WATER) = 2-oxoadipate (MNXM263) + L-kynurenine (MNXM733142)
Mass and charge balanced.
Compounds:
- kynurenate (MNXM1113; chebi:58454), C10H6NO3, charge -1, SMILES O=C([O-])C1=NC2=C(C=CC=C2)C(O)=C1
- L-2-aminoadipate (MNXM1368894; chebi:58672), C6H10NO4, charge -1, SMILES [NH3+][C@@H](CCCC(=O)[O-])C(=O)[O-]
- H2O (WATER; mnx:WATER), H2O, charge 0, SMILES [H]O[H]
- 2-oxoadipate (MNXM263; chebi:57499), C6H6O5, charge -2, SMILES O=C([O-])CCCC(=O)C(=O)[O-]
- L-kynurenine (MNXM733142; chebi:57959), C10H12N2O3, charge 0, SMILES NC1=CC=CC=C1C(=O)C[C@H]([NH3+])C(=O)[O-]

The same reaction in each source database:
- Rhea 70047: 2-oxoadipate + L-kynurenine = L-2-aminoadipate + kynurenate + H2O
